H2BC18
Organism: Homo sapiens
Identifier: Q5QNW6
Protein name: Histone H2B type 2-F

Regulation collected from pathway and interaction resources:
1. AKT1 (RAC-alpha serine/threonine-protein kinase) acts on H2BC18 [PhosphoSite; PMID 23882029, 24522204]
2. KAT8+MSL1+MSL2+MSL3 complex inhibits H2BC18 [SIGNOR; PMID 21726816]
3. SLBP (Histone RNA hairpin-binding protein) activates H2BC18 [SIGNOR; PMID 19155325]
4. STK4 (Serine/threonine-protein kinase 4) acts on H2BC18 [dbPTM; PMID 12757711]
5. Signalling regulators without a cited paper, each acts on H2BC18: AURKB [PhosphoSite]
6. AR (Androgen receptor) regulates transcription of H2BC18 [HTRIdb; PMID 20610535]
7. Phosphorylation at Ser15 by STK4 [dbPTM; PMID 12757711]
8. Monoubiquitination at Lys35 by MSL3 [SIGNOR; PMID 21726816]; MSL1 [SIGNOR; PMID 21726816]; MSL2 [SIGNOR; PMID 21726816]; KAT8 [SIGNOR; PMID 21726816]
9. Phosphorylation at Ser37 by AKT1 [PhosphoSite]
10. Phosphorylation at Ser79 by AURKB [PhosphoSite]
11. Phosphorylation at Tyr84 by AURKB [PhosphoSite]

Intercellular roles and location: ecm, intracellular